3-Methylindolepyruvate
KEGG compound C05644

## Properties
* Formula: C12H11NO3
* Exact mass: 217.0739
* Mol weight: 217.22

## Reactions
* S-Adenosyl-L-methionine + Indolepyruvate <=> S-Adenosyl-L-homocysteine + 3-Methylindolepyruvate (R01973, EC 2.1.1.47)

## Pathways
* Tryptophan metabolism (map00380)
* Metabolic pathways (map01100)

## Cross-references
* PubChem: 7955
* ChEBI: 28549
* J-GLOBAL: J2.756.638C
